Text mining of the figure suggests these Homo sapiens genes: USP36, USP2, USP34, REL

Caption: (Summary illustration): Three USPs regulate Imd activation or stability and downstream signalling. Three ubiquitin specific proteases regulate the Imd pathway, USP34 is putatively acting at the level of NF-κB like factors associated complexes (Rel in the case of Imd pathway) while USP2 and USP36 differentially targets the scaffolding molecule Imd by hydrolysing UbK48 (this study) and UbK63 [[]] chains, respectively. Imd is subjected to a permanent turn-over via the linkage of UbK48 ubiquitin chains and subsequent proteasomal degradation. This prevents Imd accumulation and constitutive signal activation in unchallenged conditions. The deubiquitinating enzyme USP2 is required for both UbK48 hydrolysis and Imd degradation at the level of the proteasome. In response to an immune challenge, the activity of the E3 ligase would be prevented resulting in the observed Imd stabilisation and accumulation. It has been previously described that Imd activation in response to immune challenge results in its cleavage by Dredd and linkage of UbK63 by Iap2 [[]]. USP36 deubiquitinates Imd linked UbK63 thus preventing inappropriate or excessive signal transduction and putatively promoting ubiquitin chain editing through the replacement of activating UbK63 by UbK48 degradative chains [[]].
Paper: Identifying USPs regulating immune signals in Drosophila: USP2 deubiquitinates Imd and promotes its degradation by interacting with the proteasome. Elodie Engel, et al. Cell Commun Signal. 2014;12:41-41. PMC4140012, F7
Pathway figure: (Summary illustration): Three USPs regulate Imd activation or stability and downstream signalling
